Dimethylallyl diphosphate biosynthesis in Ruegeria pomeroyi (strain ATCC 700808 / DSM 15171 / DSS-3) (Silicibacter pomeroyi)

Class: Isoprenoid biosynthesis

Sub-pathway: dimethylallyl diphosphate from (2E)-4-hydroxy-3-methylbutenyl diphosphate
Step 1 of 1: 4-hydroxy-3-methylbut-2-enyl diphosphate reductase, gene ispH (SPO3207), UniProt Q5LNJ7, EC 1.17.7.4
  isopentenyl diphosphate + 2 oxidized [2Fe-2S]-[ferredoxin] + H2O = (2E)-4-hydroxy-3-methylbut-2-enyl diphosphate + 2 reduced [2Fe-2S]-[ferredoxin] + 2 H(+) [RHEA:24488]
  dimethylallyl diphosphate + 2 oxidized [2Fe-2S]-[ferredoxin] + H2O = (2E)-4-hydroxy-3-methylbut-2-enyl diphosphate + 2 reduced [2Fe-2S]-[ferredoxin] + 2 H(+) [RHEA:24825]
  Cofactors: [4Fe-4S] cluster
  Evidence for the pathway: by sequence model

Sub-pathway: dimethylallyl diphosphate from isopentenyl diphosphate
Step 1 of 1: Isopentenyl-diphosphate Delta-isomerase, gene idi (SPO0131), UniProt Q5LWT6, EC 5.3.3.2
  isopentenyl diphosphate = dimethylallyl diphosphate [RHEA:23284]
  Cofactors: Mg(2+), Mn(2+)
  Location: Cytoplasm
  Evidence for the pathway: by sequence model
